acrZ
Escherichia coli K-12 MG1655, RegulonDB 14.5

Location: 794773-794922, forward strand
Promoter sequences: the transcription start is the capital letter

Genes in order:
1. acrZ (b0762): multidrug efflux pump accessory protein AcrZ

Transcription units:
- acrZ, from promoter acrZp (sigma70), start -22 from acrZ, sequence cgcaaagctgaccgcacaaaaggggagtgcttttctgtgcttagcggttagaatagtctcAtgactatatctggagttgac; activated by MarA, SoxS, Rob. Weak evidence.
